MNXR130014: alcohol dehydrogenase

Reaction: NADH + 4-methylcyclohexanone + H(+) = cis-4-Methylcyclohexanol + NAD(+)
Mass and charge balanced.
EC numbers: 1.1.1.1 (alcohol dehydrogenase)

The same reaction in each source database:
- SABIO-RK 10758: NAD+ + cis-4-Methylcyclohexanol = NADH + H+ + 4-Methylcyclohexanone
